L-carnitine degradation I in Acinetobacter baylyi ADP1
Subsystem of OptFlux repository model iAbaylyiV4, a genome-scale metabolic model of Acinetobacter baylyi ADP1. It holds 1 reaction and 2 genes.
The model file names no subsystems; reactions are grouped by the subsystem or pathway that their identifiers have in BiGG, VMH, KEGG or MetaCyc, so a group may be only a fragment of its pathway.

1. transport of l-carnitine [extraorganism;cytosol](secondary symport) (TRANS-RXN-100)
   l-carnitine [extraorganism] + h+ [periplasm] → l-carnitine [cytosol] + h+ [cytosol]
   Genes: ACIAD_RS15655 or ACIAD_RS04660